Wdr59 (MGI:MGI:2442115)
GO-CAM causal activity model. Organism: Mus musculus.

Annotated activities:
- Wdr59 has no recorded molecular function [no data found: GO_REF:0000015]
- Wdr59 acts causally upstream of or within protein localization to plasma membrane (input Akt1) [sequence orthology: PMID 31915252]
- Wdr59 acts causally upstream of or within positive regulation of protein kinase activity (input PR:000049942; output PR:000049940) [sequence orthology: PMID 31915252]